Candidate Homo sapiens genes, from OCR of the figure and alias matching: SLC2A3, SLC2A1, MTOR, PIK3CA, PIK3CB, PIK3CD, PIK3CG, PIK3R3, PIK3R4, PIK3R5, PIK3R6, PIK3R1, PIK3R2, AKT1, AKT2, AKT3, G6PD, UBL4A, KDM3A, TPT1, H3P1, PFKL, PFKM, PFKP, DECR1, NCOA3, LDHA, LDHB, LDHC, CMA1, SLC16A1, MCAT, MCTS1, SLC16A4, SLC16A3

Caption: During the process of glucose metabolism reprogramming in urothelial carcinoma (UC), the oxygen-dependent hypoxia-inducible factor 1α (HIF-1α) and the oxygen-independent PI3K/AKT/mTOR signaling pathway drive the metabolic reprogramming in UC by regulating the activity of rate-limiting enzymes or transporters. Glucose is absorbed by cells through glucose transporters (GLUT) 1 and 3. The glycolysis process begins with hexokinase (HK) phosphorylating glucose to form glucose-6-phosphate, thereby preventing glucose from diffusing out of the cell. Glucose-6-phosphate can be dehydrogenated by glucose-6-phosphate dehydrogenase (G6PD) to enter the pentose phosphate pathway (PPP), producing pentoses such as ribose-5-phosphate for nucleotide synthesis, as well as the NADPH required for reduction processes like lipid biosynthesis. If glucose-6-phosphate is not oxidized by G6PD, it will be isomerized to fructose-6-phosphate by phosphoglucose isomerase (PGI). Subsequently, phosphofructokinase (PFK) catalyzes the phosphorylation of fructose-6-phosphate to form fructose-1,6-bisphosphate, irreversibly directing glucose-derived metabolites towards the glycolysis pathway, towards phosphoenolpyruvate. At the end of the glycolysis pathway, pyruvate kinase (PK) catalyzes the dephosphorylation of phosphoenolpyruvate (PEP) to produce pyruvate. Pyruvate is then metabolized into lactate by lactate dehydrogenase (LDH). Lactate is transported out of the cell by monocarboxylate transporters (MCT) 1 and 4, resulting in an increase in extracellular lactate concentration and acidification of the tumor microenvironment. Additionally, pyruvate can also be metabolized into acetyl-coenzyme A (acetyl-CoA), which participates in the mitochondrial tricarboxylic acid (TCA) cycle, producing ATP and intermediate metabolites that are essential for lipid and amino acid biosynthesis
Paper: Targeting Metabolic Reprogramming in Bladder Cancer Immunotherapy: A Precision Medicine Approach. Fuyang Liu, et al. Biomedicines. 2025 May;13(5). PMC12108893, F2
Pathway figure: Targeting Metabolic Reprogramming in Bladder Cancer Immunotherapy: A Precision Medicine Approach
